24-norursodeoxycholic acid
Mus musculus, Comparative Toxicogenomics Database, MeSH C081331

24-norursodeoxycholic acid results in decreased expression of mRNA:
- Acta2, Ccl5, Col1a1, Ifng, Krt19, Tnf, Tnfrsf10b, Tnfsf10 (PMID 21115542)

24-norursodeoxycholic acid results in increased expression of protein:
- Abcc3, Abcc4, Cyp2b10, Cyp3a11, Sult2a1 (PMID 16472600)

24-norursodeoxycholic acid results in decreased expression of protein:
- Casp3, Ccnd1, Krt19 (PMID 21115542)

24-norursodeoxycholic acid results in decreased activity of protein:
- Stat5b (PMID 30114225)
